MNXR155449: L-cysteine sulfurtransferase

Reaction: Cysteine enzyme + L-cysteine = Sulfocysteine enzyme + L-alanine
Not balanced or not checked.

The same reaction in each source database:
- BiGG CYSST (L-cysteine sulfurtransferase): L-Alanine + Sulfocysteine enzyme = L-Cysteine + Cysteine enzyme
